MNXR204082: reaction in the MetaNetX namespace

Reaction: 1-Alkenyl-2-acylglycerol (MNXM1563738) + phosphate (MNXM9) = PA(P-16:0/18:2(9Z,12Z)) (MNXM67392) + H2O (WATER)
Not balanced or not checked.
Compounds:
- 1-Alkenyl-2-acylglycerol (MNXM1563738; vmhM:M00512), C6H8O4*2, charge 0, SMILES [*]/C=C\OCC(CO)OC([*])=O
- phosphate (MNXM9; chebi:43474), HO4P, charge -2, SMILES [H]OP(=O)([O-])[O-]
- PA(P-16:0/18:2(9Z,12Z)) (MNXM67392; chebi:185429), C37H69O7P, charge 0, SMILES CCCCC/C=C\C/C=C\CCCCCCCC(=O)O[C@H](CO/C=C\CCCCCCCCCCCCCC)COP(=O)(O)O
- H2O (WATER; mnx:WATER), H2O, charge 0, SMILES [H]O[H]

The same reaction in each source database:
- VMH AAGPH: Water + 2-Acyl-1-(1-Alkenyl)-Sn-Glycero-3-Phosphate => 2 h + hydrogenphosphate + 1-Alkenyl-2-acylglycerol
